Pathway figure: Glucose and glutamine metabolism in pancreatic tumors: hypothesis
Paper: Hypoxia Induced Tumor Metabolic Switch Contributes to Pancreatic Cancer Aggressiveness. Sophie Vasseur, et al. Cancers (Basel). 2010 Dec;2(4):2138-2152. PMC3840441, F2
Automatic matches of the figure's words to Mus musculus gene names (unchecked): ras, Hif1a, Prot

Caption: Glucose and glutamine metabolism in pancreatic tumors: hypothesis. Metabolic stress occurring in pancreatic tumor cells submitted to hypoxia and nutrient deprivation participate to selection of cancer cells harboring oncogenic mutations and activation of HIF-1α. The intimate connection between oncogenes and HIF-1α allows increased uptake of glucose and glutamine. Glucose will be processed through glycolysis to provide precursors for nucleic acids (through the pentose phosphate pathway), to produce pyruvate and ATP. Depending on oxygen availability in tumor cells, pyruvate gives either precursors for lipid and amino acid synthesis and ATP through the TCA cycle (oxidative phosphorylation) or gives lactate and alanine secreted by the tumor. Liver uptakes this pool of lactate and alanine to produce glucose used by the tumor (gluconeogenesis). Cancer cells surrounding blood vessels can also use lactate secreted by hypoxic cells as the principal substrate for mitochondrial oxidative phosphorylation (tumor symbiosis). Glutamine metabolism through the TCA cycle participates in lipid and amino acid synthesis, produces some of the pyruvate pool and ATP, giving secreted NH3 (ammonia) used by muscles to build up glutamine pools used by the tumor. Proteolysis occurring in muscles to produce glutamine is ATP consuming, occurs to the detriment of muscle mass and is responsible for cachexia.
